Reaction: H2O + 4-Methylumbelliferyl-2-acetamido-2-deoxy-beta-D-glucopyranoside <-> 4-Methylumbelliferone + 2-Acetamido-2-deoxy-beta-D-glucopyranoside (SABIO-RK)
MetaNetX Reaction: MNXR130384

Callithrix jacchus: beta-N-acetylhexosaminidase (EC 3.2.1.52). Source: N-acetyl-beta-d-glucosaminidase in marmoset kidney, serum and urine (PMID 105728).
  - H2O + 4-Methylumbelliferyl-2-acetamido-2-deoxy-beta-D-glucopyranoside => 4-Methylumbelliferone + 2-Acetamido-2-deoxy-beta-D-glucopyranoside; tissue kidney; pH 4.5, 37 °C; Km(4-Methylumbelliferyl-2-acetamido-2-deoxy-beta-D-glucopyranoside) 0.0007 M
  - 4-Methylumbelliferyl-2-acetamido-2-deoxy-beta-D-glucopyranoside + H2O => 4-Methylumbelliferone + 2-Acetamido-2-deoxy-beta-D-glucopyranoside; tissue kidney; pH 4.5, 37 °C; Km(4-Methylumbelliferyl-2-acetamido-2-deoxy-beta-D-glucopyranoside) 0.00064 M
  - H2O + 4-Methylumbelliferyl-2-acetamido-2-deoxy-beta-D-glucopyranoside => 2-Acetamido-2-deoxy-beta-D-glucopyranoside + 4-Methylumbelliferone; tissue kidney; pH 4.5, 37 °C; Km(4-Methylumbelliferyl-2-acetamido-2-deoxy-beta-D-glucopyranoside) 0.00064 M
  - 4-Methylumbelliferyl-2-acetamido-2-deoxy-beta-D-glucopyranoside + H2O => 2-Acetamido-2-deoxy-beta-D-glucopyranoside + 4-Methylumbelliferone; tissue urine; pH 4.5, 37 °C; Km(4-Methylumbelliferyl-2-acetamido-2-deoxy-beta-D-glucopyranoside) 0.00074 M
  - H2O + 4-Methylumbelliferyl-2-acetamido-2-deoxy-beta-D-glucopyranoside => 4-Methylumbelliferone + 2-Acetamido-2-deoxy-beta-D-glucopyranoside; tissue serum; pH 4.5, 37 °C; Km(4-Methylumbelliferyl-2-acetamido-2-deoxy-beta-D-glucopyranoside) 0.00056 M
  - 4-Methylumbelliferyl-2-acetamido-2-deoxy-beta-D-glucopyranoside + H2O => 2-Acetamido-2-deoxy-beta-D-glucopyranoside + 4-Methylumbelliferone; tissue kidney; inhibited by N-Acetyl-beta-D-galactosamine; rate law Competitive inhibition; pH 4.5, 37 °C; Ki(N-Acetyl-beta-D-galactosamine) 8e-05 M
  - H2O + 4-Methylumbelliferyl-2-acetamido-2-deoxy-beta-D-glucopyranoside => 4-Methylumbelliferone + 2-Acetamido-2-deoxy-beta-D-glucopyranoside; tissue kidney; inhibited by N-Acetyl-beta-D-glucosamine; rate law Competitive inhibition; pH 4.5, 37 °C; Ki(N-Acetyl-beta-D-glucosamine) 0.00122 M
Homo sapiens: beta-N-acetylhexosaminidase (EC 3.2.1.52), HEXA (P06865), HEXB (P07686), HEXA (P06865). Source: Purification and characterization of beta-N-acetylhexosaminidase I2 from human liver (PMID 2423070).
  - H2O + 4-Methylumbelliferyl-2-acetamido-2-deoxy-beta-D-glucopyranoside => 4-Methylumbelliferone + 2-Acetamido-2-deoxy-beta-D-glucopyranoside; tissue liver; rate law Michaelis-Menten; pH 4.5, 37 °C; Vmax 0.002167 mol s^-1 g^-1, concentration(4-Methylumbelliferyl-2-acetamido-2-deoxy-beta-D-glucopyranoside) 0 to 0.003 M, Km(4-Methylumbelliferyl-2-acetamido-2-deoxy-beta-D-glucopyranoside) 0.0008 M
Homo sapiens: beta-N-acetylhexosaminidase (EC 3.2.1.52), HEXA (P06865), HEXB (P07686), HEXB (P07686). Source: Purification and characterization of beta-N-acetylhexosaminidase I2 from human liver (PMID 2423070).
  - H2O + 4-Methylumbelliferyl-2-acetamido-2-deoxy-beta-D-glucopyranoside => 2-Acetamido-2-deoxy-beta-D-glucopyranoside + 4-Methylumbelliferone; tissue liver; rate law Michaelis-Menten; pH 4.5, 37 °C; Km(4-Methylumbelliferyl-2-acetamido-2-deoxy-beta-D-glucopyranoside) 0.001 M, Vmax 0.0025 mol s^-1 g^-1, concentration(4-Methylumbelliferyl-2-acetamido-2-deoxy-beta-D-glucopyranoside) 0 to 0.003 M
Homo sapiens: beta-N-acetylhexosaminidase (EC 3.2.1.52), HEXB (P07686). Source: Purification and characterization of beta-N-acetylhexosaminidase I2 from human liver (PMID 2423070).
  - H2O + 4-Methylumbelliferyl-2-acetamido-2-deoxy-beta-D-glucopyranoside => 2-Acetamido-2-deoxy-beta-D-glucopyranoside + 4-Methylumbelliferone; tissue liver; rate law Michaelis-Menten; pH 4.5, 37 °C; concentration(4-Methylumbelliferyl-2-acetamido-2-deoxy-beta-D-glucopyranoside) 0 to 0.003 M, Vmax 0.006167 mol s^-1 g^-1, Km(4-Methylumbelliferyl-2-acetamido-2-deoxy-beta-D-glucopyranoside) 0.00074 M